Pathway figure: Functional annotation of nucleic acid sequences and metabolic mapping
Paper: Plasmidome, resistome, and virulence-associated gene characterization of Acinetobacter johnsonii in NASA cleanrooms and a clinical setting. Anna Tumeo, et al. Microbiol Spectr. 2026 May;14(5). PMC13141825, F4
Text mining of the figure suggests these Homo sapiens genes: CAB39, C6, ANC, CP

Caption: Functional annotation of nucleic acid sequences and metabolic mapping. Genome-based metabolic profiling and pathway predictions represented using KEGGCharter. (A) PHSF-derived isolates encode a unique allantoin racemase (red square) involved in purine metabolism; (B) E154408A strain encodes an alkylglycerone-phosphate synthase involved in ether lipid metabolism, which was not detected in any other A. johnsonii genome
